Organism: Enterobacteriales
Source: RegPrecise 3
Regulator type: RNA regulatory element
Genomes: Salmonella typhimurium LT2 (5 genes); Yersinia pestis KIM (1 genes); Erwinia carotovora subsp. atroseptica SCRI1043 (6 genes); Photorhabdus luminescens subsp. laumondii TTO1 (6 genes); Klebsiella pneumoniae subsp. pneumoniae MGH 78578 (5 genes); Citrobacter koseri ATCC BAA-895 (5 genes); Serratia proteamaculans 568 (6 genes); Enterobacter sp. 638 (5 genes); Edwardsiella tarda EIB202 (6 genes); Escherichia coli str. K-12 substr. MG1655 (5 genes); Proteus mirabilis HI4320 (6 genes); Erwinia amylovora ATCC 49946 (6 genes)

Regulated gene orthologs, most conserved first:
- trpE (Anthranilate synthase, aminase component (EC 4.1.3.27)): 12 of 12 genomes (STM1723, y2051, ECA2296, plu2462, KPN_01257, CKO_01340, Spro_2667, Ent638_2204, ETAE_1535, b1264, PMI1343, EAM_1877)
- trpC (Indole-3-glycerol phosphate synthase (EC 4.1.1.48) / Phosphoribosylanthranilate isomerase (EC 5.3.1.24)): 11 of 12 genomes (STM1725, ECA2299, plu2465, KPN_01255, CKO_01338, Spro_2670, Ent638_2206, ETAE_1532, b1262, PMI1346, EAM_1880)
- trpB (Tryptophan synthase beta chain (EC 4.2.1.20)): 11 of 12 genomes (STM1726, ECA2300, plu2466, KPN_01254, CKO_01337, Spro_2671, Ent638_2207, ETAE_1531, b1261, PMI1347, EAM_1881)
- trpA (Tryptophan synthase alpha chain (EC 4.2.1.20)): 11 of 12 genomes (STM1727, ECA2301, plu2467, KPN_01253, CKO_01336, Spro_2672, Ent638_2208, ETAE_1530, b1260, PMI1348, EAM_1882)
- trpG (anthranilate synthase component II (Glutamine amidotransferase)): 6 of 12 genomes (ECA2297, plu2463, Spro_2668, ETAE_1534, PMI1344, EAM_1878)
- trpD (Anthranilate synthase, amidotransferase component (EC 4.1.3.27) / Anthranilate phosphoribosyltransferase (EC 2.4.2.18) # TrpAb/TrpB): 6 of 12 genomes (ECA2298, plu2464, Spro_2669, ETAE_1533, PMI1345, EAM_1879)
- trpGD (Anthranilate synthase, amidotransferase component (EC 4.1.3.27) / Anthranilate phosphoribosyltransferase (EC 2.4.2.18) # TrpAb/TrpB): 5 of 12 genomes (STM1724, KPN_01256, CKO_01339, Ent638_2205, b1263)

Regulog: Trp_leader - Enterobacteriales
Biological process: Tryptophan biosynthesis
Regulator family: RF00513
